# cdc25c-b

Organism: Xenopus laevis
Source: PhosphoSitePlus regulatory sites

Modified sites with a known effect (1):
- T48 phosphorylation: FSPEQPLtPVTDLAV | function: molecular association, regulation | process: cell cycle regulation | protein binding: CKS1 (induced); PIN1 (induced) | note: Pin1 and CKS1 compete for binding to phosphorylated T48 Cdc25C. | PMID 11013245

Protein type: EC 3.1.3.48; Motility/polarity/chemotaxis; PHOSPHATASE; Protein phosphatase, dual-specificity
UniProt: P30309
